L-methionine biosynthesis via salvage pathway in Drosophila pseudoobscura pseudoobscura (Fruit fly)

Class: Amino-acid biosynthesis

Sub-pathway: S-methyl-5-thio-alpha-D-ribose 1-phosphate from S-methyl-5'-thioadenosine (phosphorylase route)
Step 1 of 1: S-methyl-5'-thioadenosine phosphorylase, gene GA18442, UniProt Q291H4, EC 2.4.2.28
  S-methyl-5'-thioadenosine + phosphate => 5-(methylsulfanyl)-alpha-D-ribose 1-phosphate + adenine [RHEA:11852]
  Location: Cytoplasm. Nucleus
  Evidence for the pathway: by sequence model

Sub-pathway: L-methionine from S-methyl-5-thio-alpha-D-ribose 1-phosphate
Step 1 of 6: Methylthioribose-1-phosphate isomerase, gene GA10928, UniProt Q29BB3, EC 5.3.1.23
  5-(methylsulfanyl)-alpha-D-ribose 1-phosphate = 5-(methylsulfanyl)-D-ribulose 1-phosphate [RHEA:19989]
  Location: Cytoplasm. Nucleus
  Function: Catalyzes the interconversion of methylthioribose-1-phosphate (MTR-1-P) into methylthioribulose-1-phosphate (MTRu-1-P).
  Evidence for the pathway: by sequence model
Step 2 of 6: Probable methylthioribulose-1-phosphate dehydratase, gene GA10783, UniProt Q29HV4, EC 4.2.1.109
  5-(methylsulfanyl)-D-ribulose 1-phosphate = 5-methylsulfanyl-2,3-dioxopentyl phosphate + H2O [RHEA:15549]
  Cofactors: Zn(2+)
  Location: Cytoplasm
  Function: Catalyzes the dehydration of methylthioribulose-1-phosphate (MTRu-1-P) into 2,3-diketo-5-methylthiopentyl-1-phosphate (DK-MTP-1-P).
  Evidence for the pathway: by sequence model
Step 3 of 6: Enolase-phosphatase E1, gene GA11453, UniProt Q296B0, EC 3.1.3.77
  5-methylsulfanyl-2,3-dioxopentyl phosphate + H2O = 1,2-dihydroxy-5-(methylsulfanyl)pent-1-en-3-one + phosphate [RHEA:21700]
  Cofactors: Mg(2+)
  Location: Cytoplasm. Nucleus
  Function: Bifunctional enzyme that catalyzes the enolization of 2,3-diketo-5-methylthiopentyl-1-phosphate (DK-MTP-1-P) into the intermediate 2-hydroxy-3-keto-5-methylthiopentenyl-1-phosphate (HK-MTPenyl-1-P), which is then dephosphorylated to form the acireductone 1,2-dihydroxy-3-keto-5-methylthiopentene (DHK-MTPene).
  Evidence for the pathway: by sequence model
Step 4 of 6: Enolase-phosphatase E1, gene GA11453, UniProt Q296B0, EC 3.1.3.77
  5-methylsulfanyl-2,3-dioxopentyl phosphate + H2O = 1,2-dihydroxy-5-(methylsulfanyl)pent-1-en-3-one + phosphate [RHEA:21700]
  Cofactors: Mg(2+)
  Location: Cytoplasm. Nucleus
  Function: Bifunctional enzyme that catalyzes the enolization of 2,3-diketo-5-methylthiopentyl-1-phosphate (DK-MTP-1-P) into the intermediate 2-hydroxy-3-keto-5-methylthiopentenyl-1-phosphate (HK-MTPenyl-1-P), which is then dephosphorylated to form the acireductone 1,2-dihydroxy-3-keto-5-methylthiopentene (DHK-MTPene).
  Evidence for the pathway: by sequence model
Step 5 of 6: Acireductone dioxygenase, gene GA16655, UniProt Q2LZI9, EC 1.13.11.54, 1.13.11.53
  1,2-dihydroxy-5-(methylsulfanyl)pent-1-en-3-one + O2 = 4-methylsulfanyl-2-oxobutanoate + formate + 2 H(+) [RHEA:24504]
  1,2-dihydroxy-5-(methylsulfanyl)pent-1-en-3-one + O2 = 3-(methylsulfanyl)propanoate + CO + formate + 2 H(+) [RHEA:14161]
  Cofactors: Fe(2+), Ni(2+)
  Location: Cytoplasm. Nucleus
  Evidence for the pathway: by sequence model
